Reaction: N6-(L-1,3-dicarboxypropyl)-L-lysine:NADP+ oxidoreductase
KEGG reaction R02315

Equation
N6-(L-1,3-Dicarboxypropyl)-L-lysine + NADP+ + H2O <=> L-Glutamate + L-2-Aminoadipate 6-semialdehyde + NADPH + H+

Compounds
- H2O (C00001, H2O)
- NADPH (C00005, C21H30N7O17P3)
- NADP+ (C00006, C21H29N7O17P3)
- L-Glutamate (C00025, C5H9NO4)
- H+ (C00080, H)
- N6-(L-1,3-Dicarboxypropyl)-L-lysine (C00449, C11H20N2O6)
- L-2-Aminoadipate 6-semialdehyde (C04076, C6H11NO3)

Substrate-product pairs
- NADPH / NADP+ (RC00001)
- L-Glutamate / N6-(L-1,3-Dicarboxypropyl)-L-lysine (RC00215)
- N6-(L-1,3-Dicarboxypropyl)-L-lysine / L-2-Aminoadipate 6-semialdehyde (RC00225)

Pathways
- Lysine biosynthesis (map00300)
- Lysine degradation (map00310)
- Metabolic pathways (map01100)
- Biosynthesis of secondary metabolites (map01110)
- Biosynthesis of amino acids (map01230)

Modules
- Lysine biosynthesis, AAA pathway, 2-oxoglutarate => 2-aminoadipate => lysine (M00030)

Enzymes
- saccharopine dehydrogenase (NADP+, L-glutamate-forming) (EC 1.5.1.10)

Orthologs
- saccharopine dehydrogenase (NADP+, L-glutamate forming) (LYS9, K00293): budding yeast LYS9
- spermidine synthase / saccharopine dehydrogenase (NADP+, L-glutamate-forming) (SPE3-LYS9, K24034)

Cross-references
- RHEA: 10023
